Pathway: lipoprotein biosynthesis (diacylglyceryl transfer)
Organism: Buchnera aphidicola subsp. Acyrthosiphon pisum (strain 5A)

Class: Protein modification

Member: Phosphatidylglycerol--prolipoprotein diacylglyceryl transferase, gene lgt (BUAP5A_432), UniProt B8D9L7, EC 2.5.1.145
  L-cysteinyl-[prolipoprotein] + a 1,2-diacyl-sn-glycero-3-phospho-(1'-sn-glycerol) = an S-1,2-diacyl-sn-glyceryl-L-cysteinyl-[prolipoprotein] + sn-glycerol 1-phosphate + H(+) [RHEA:56712]
  Location: Cell inner membrane; Multi-pass membrane protein
  Function: Catalyzes the transfer of the diacylglyceryl group from phosphatidylglycerol to the sulfhydryl group of the N-terminal cysteine of a prolipoprotein, the first step in the formation of mature lipoproteins.
  Evidence for the pathway: by sequence model
